Target: EIF4E2+GIGYF1
Organism: Homo sapiens
Identifier: complex of O60573_O75420

Regulation collected from pathway and interaction resources:
ZFP36 (mRNA decay activator protein ZFP36) activates EIF4E2+GIGYF1 [SIGNOR; PMID 30917308]

Intercellular roles and location: intracellular